Organism: Arabidopsis thaliana (Mouse-ear cress)

Member: Alpha-mannosidase 2, gene GMII (At5g14950), UniProt Q9LFR0, EC 3.2.1.114
  N(4)-{beta-D-GlcNAc-(1->2)-alpha-D-Man-(1->3)-[alpha-D-Man-(1->3)-[alpha-D-Man-(1->6)]-alpha-D-Man-(1->6)]-beta-D-Man-(1->4)-beta-D-GlcNAc-(1->4)-beta-D-GlcNAc}-L-asparaginyl-[protein] + 2 H2O = 2 alpha-D-mannopyranose + an N(4)-{beta-D-GlcNAc-(1->2)-alpha-D-Man-(1->3)-[alpha-D-Man-(1->6)]-beta-D-Man-(1->4)-beta-D-GlcNAc-(1->4)-beta-D-GlcNAc}-L-asparaginyl-[protein] [RHEA:56052] PMID:16460512
  Cofactors: Zn(2+)
  Regulation: Inhibited by 1 mM Cu(2+) and by the class II alpha-mannosidase inhibitor swainsonine.
  Location: Golgi apparatus membrane; Single-pass type II membrane protein
  Evidence for the pathway: experimental (PMID:16460512, PMID:21478158)
Member: Glycosylinositol phosphorylceramide mannosyl transferase 1, gene GMT1 (At3g55830), UniProt Q9LY62, EC 2.4.1.-
  Cofactors: Mn(2+)
  Location: Golgi apparatus membrane; Single-pass type II membrane protein
  Function: Mannosyl transferase (ManT) required for the biosynthesis of mannose-carrying glycosylinositol phosphorylceramides (GIPCs) (PubMed:27895225). Maybe involved in cell-cell adhesion that maintains the integrity of organs by providing mechanical strength and facilitating the movement of metabolites throughout the plant during development (PubMed:16045474). Prevents abscisic acid- (ABA-) mediated effects on development (e.g. cell size, flowering time, senescence). Probably implicated in beta-(1,4)-galactan biosynthesis thus being a cell-wall synthesis-related (CWSR) protein (PubMed:17426055, PubMed:20687615).
  Evidence for the pathway: curator inference
Member: Alpha-1,6-mannosyl-glycoprotein 2-beta-N-acetylglucosaminyltransferase, gene GNT2 (At2g05320), UniProt Q9FT88, EC 2.4.1.143
  an N(4)-{beta-D-GlcNAc-(1->2)-alpha-D-Man-(1->3)-[alpha-D-Man-(1->6)]-beta-D-Man-(1->4)-beta-D-GlcNAc-(1->4)-beta-D-GlcNAc}-L-asparaginyl-[protein] + UDP-N-acetyl-alpha-D-glucosamine = N(4)-{beta-D-GlcNAc-(1->2)-alpha-D-Man-(1->3)-[beta-D-GlcNAc-(1->2)-alpha-D-Man-(1->6)]-beta-D-Man-(1->4)-beta-D-GlcNAc-(1->4)-beta-D-GlcNAc}-L-asparaginyl-[protein] + UDP + H(+) [RHEA:12941] PMID:11229321
  Cofactors: Mn(2+)
  Location: Golgi apparatus membrane; Single-pass type II membrane protein
  Function: Catalyzes an essential step in the conversion of oligo-mannose and hybrid to complex N-glycans.
  Evidence for the pathway: experimental (PMID:11229321)
Member: Alpha-1,3-mannosyl-glycoprotein 2-beta-N-acetylglucosaminyltransferase, gene GNTI (At4g38240), UniProt Q9XGM8, EC 2.4.1.101
  N(4)-(alpha-D-Man-(1->3)-[alpha-D-Man-(1->3)-[alpha-D-Man-(1->6)]-alpha-D-Man-(1->6)]-beta-D-Man-(1->4)-beta-D-GlcNAc-(1->4)-beta-D-GlcNAc)-L-asparaginyl-[protein] (N-glucan mannose isomer 5A1,2) + UDP-N-acetyl-alpha-D-glucosamine = N(4)-{beta-D-GlcNAc-(1->2)-alpha-D-Man-(1->3)-[alpha-D-Man-(1->3)-[alpha-D-Man-(1->6)]-alpha-D-Man-(1->6)]-beta-D-Man-(1->4)-beta-D-GlcNAc-(1->4)-beta-D-GlcNAc}-L-asparaginyl-[protein] + UDP + H(+) [RHEA:11456] PMID:15537386
  Cofactors: Mn(2+)
  Location: Golgi apparatus membrane; Single-pass type II membrane protein
  Function: Initiates complex N-linked carbohydrate formation. Essential for the conversion of high-mannose to hybrid and complex N-glycans. Required for normal root growth and morphology.
  Evidence for the pathway: curator inference
Member: Hydroxyproline O-galactosyltransferase HPGT2, gene HPGT2 (At4g32120), UniProt Q94A05, EC 2.4.1.-
  Cofactors: Mn(2+)
  Location: Golgi apparatus membrane; Single-pass type II membrane protein
  Function: Possesses hydroxyproline O-galactosyltransferase activity. Transfers galactose from UDP-galactose to hydroxyproline residues in the arabinogalactan proteins (AGPs). Is specific for AGPs containing non-contiguous peptidyl hydroxyproline residues. The addition of galactose onto the peptidyl hydroxyproline residues in AGP core proteins represents the first committed step in arabinogalactan polysaccharide addition. AGP glycans play essential roles in both vegetative and reproductive plant growth.
  Evidence for the pathway: curator inference
Member: Hydroxyproline O-galactosyltransferase HPGT3, gene HPGT3 (At2g25300), UniProt Q5XEZ1, EC 2.4.1.-
  Cofactors: Mn(2+)
  Location: Golgi apparatus membrane; Single-pass type II membrane protein
  Function: Possesses hydroxyproline O-galactosyltransferase activity. Transfers galactose from UDP-galactose to hydroxyproline residues in the arabinogalactan proteins (AGPs). Is specific for AGPs containing non-contiguous peptidyl hydroxyproline residues. The addition of galactose onto the peptidyl hydroxyproline residues in AGP core proteins represents the first committed step in arabinogalactan polysaccharide addition. AGP glycans play essential roles in both vegetative and reproductive plant growth.
  Evidence for the pathway: curator inference
Member: Hydroxyproline O-galactosyltransferase HPGT1, gene HPTG1 (At5g53340), UniProt Q94F27, EC 2.4.1.-
  Cofactors: Mn(2+)
  Location: Golgi apparatus membrane; Single-pass type II membrane protein
  Function: Possesses hydroxyproline O-galactosyltransferase activity. Transfers galactose from UDP-galactose to hydroxyproline residues in the arabinogalactan proteins (AGPs). Is specific for AGPs containing non-contiguous peptidyl hydroxyproline residues. The addition of galactose onto the peptidyl hydroxyproline residues in AGP core proteins represents the first committed step in arabinogalactan polysaccharide addition. AGP glycans play essential roles in both vegetative and reproductive plant growth.
  Evidence for the pathway: curator inference
Member: Mannosyl-oligosaccharide 1,2-alpha-mannosidase MNS1, gene MNS1 (At1g51590), UniProt Q9C512, EC 3.2.1.113, 3.2.1.209
  N(4)-(alpha-D-Man-(1->2)-alpha-D-Man-(1->2)-alpha-D-Man-(1->3)-[alpha-D-Man-(1->2)-alpha-D-Man-(1->3)-[alpha-D-Man-(1->2)-alpha-D-Man-(1->6)]-alpha-D-Man-(1->6)]-beta-D-Man-(1->4)-beta-D-GlcNAc-(1->4)-beta-D-GlcNAc)-L-asparaginyl-[protein] (N-glucan mannose isomer 9A1,2,3B1,2,3) + 4 H2O = N(4)-(alpha-D-Man-(1->3)-[alpha-D-Man-(1->3)-[alpha-D-Man-(1->6)]-alpha-D-Man-(1->6)]-beta-D-Man-(1->4)-beta-D-GlcNAc-(1->4)-beta-D-GlcNAc)-L-asparaginyl-[protein] (N-glucan mannose isomer 5A1,2) + 4 beta-D-mannose [RHEA:56008] PMID:19914916
  N(4)-(alpha-D-Man-(1->2)-alpha-D-Man-(1->2)-alpha-D-Man-(1->3)-[alpha-D-Man-(1->3)-[alpha-D-Man-(1->2)-alpha-D-Man-(1->6)]-alpha-D-Man-(1->6)]-beta-D-Man-(1->4)-beta-D-GlcNAc-(1->4)-beta-D-GlcNAc)-L-asparaginyl-[protein] (N-glucan mannose isomer 8A1,2,3B1,3) + 3 H2O = N(4)-(alpha-D-Man-(1->3)-[alpha-D-Man-(1->3)-[alpha-D-Man-(1->6)]-alpha-D-Man-(1->6)]-beta-D-Man-(1->4)-beta-D-GlcNAc-(1->4)-beta-D-GlcNAc)-L-asparaginyl-[protein] (N-glucan mannose isomer 5A1,2) + 3 beta-D-mannose [RHEA:56028] PMID:19914916
  N(4)-(alpha-D-Man-(1->2)-alpha-D-Man-(1->2)-alpha-D-Man-(1->3)-[alpha-D-Man-(1->2)-alpha-D-Man-(1->3)-[alpha-D-Man-(1->2)-alpha-D-Man-(1->6)]-alpha-D-Man-(1->6)]-beta-D-Man-(1->4)-beta-D-GlcNAc-(1->4)-beta-D-GlcNAc)-L-asparaginyl-[protein] (N-glucan mannose isomer 9A1,2,3B1,2,3) + H2O = N(4)-(alpha-D-Man-(1->2)-alpha-D-Man-(1->2)-alpha-D-Man-(1->3)-[alpha-D-Man-(1->3)-[alpha-D-Man-(1->2)-alpha-D-Man-(1->6)]-alpha-D-Man-(1->6)]-beta-D-Man-(1->4)-beta-D-GlcNAc-(1->4)-beta-D-GlcNAc)-L-asparaginyl-[protein] (N-glucan mannose isomer 8A1,2,3B1,3) + beta-D-mannose [RHEA:56004] PMID:19914916
  Cofactors: Ca(2+), Mn(2+), Mg(2+)
  Regulation: Inhibited by kifunensine and 1-deoxymannojirimycin, but not by swainsonine.
  Location: Golgi apparatus membrane; Single-pass type II membrane protein
  Function: Class I alpha-mannosidase essential for early N-glycan processing. Progressively trims alpha-1,2-linked mannose residues. Produces Man(5)GlcNAc(2) from Man(8)GlcNAc(2), but only Man(6)GlcNAc(2) from Man(9)GlcNAc(2). Has difficulty acting on the terminal mannose of the b-branch. Involved in root development and cell wall biosynthesis.
  Evidence for the pathway: curator inference
Member: Mannosyl-oligosaccharide 1,2-alpha-mannosidase MNS2, gene MNS2 (At3g21160), UniProt Q8H116, EC 3.2.1.113
  N(4)-(alpha-D-Man-(1->2)-alpha-D-Man-(1->2)-alpha-D-Man-(1->3)-[alpha-D-Man-(1->2)-alpha-D-Man-(1->3)-[alpha-D-Man-(1->2)-alpha-D-Man-(1->6)]-alpha-D-Man-(1->6)]-beta-D-Man-(1->4)-beta-D-GlcNAc-(1->4)-beta-D-GlcNAc)-L-asparaginyl-[protein] (N-glucan mannose isomer 9A1,2,3B1,2,3) + 4 H2O = N(4)-(alpha-D-Man-(1->3)-[alpha-D-Man-(1->3)-[alpha-D-Man-(1->6)]-alpha-D-Man-(1->6)]-beta-D-Man-(1->4)-beta-D-GlcNAc-(1->4)-beta-D-GlcNAc)-L-asparaginyl-[protein] (N-glucan mannose isomer 5A1,2) + 4 beta-D-mannose [RHEA:56008] PMID:19914916
  N(4)-(alpha-D-Man-(1->2)-alpha-D-Man-(1->2)-alpha-D-Man-(1->3)-[alpha-D-Man-(1->3)-[alpha-D-Man-(1->2)-alpha-D-Man-(1->6)]-alpha-D-Man-(1->6)]-beta-D-Man-(1->4)-beta-D-GlcNAc-(1->4)-beta-D-GlcNAc)-L-asparaginyl-[protein] (N-glucan mannose isomer 8A1,2,3B1,3) + 3 H2O = N(4)-(alpha-D-Man-(1->3)-[alpha-D-Man-(1->3)-[alpha-D-Man-(1->6)]-alpha-D-Man-(1->6)]-beta-D-Man-(1->4)-beta-D-GlcNAc-(1->4)-beta-D-GlcNAc)-L-asparaginyl-[protein] (N-glucan mannose isomer 5A1,2) + 3 beta-D-mannose [RHEA:56028] PMID:19914916
  Cofactors: Ca(2+), Mn(2+), Mg(2+)
  Regulation: Inhibited by kifunensine and 1-deoxymannojirimycin, but not by swainsonine.
  Location: Golgi apparatus membrane; Single-pass type II membrane protein
  Evidence for the pathway: curator inference
Member: Mannosyl-oligosaccharide 1,2-alpha-mannosidase MNS3, gene MNS3 (At1g30000), UniProt Q93Y37, EC 3.2.1.113, 3.2.1.209
  N(4)-(alpha-D-Man-(1->2)-alpha-D-Man-(1->2)-alpha-D-Man-(1->3)-[alpha-D-Man-(1->2)-alpha-D-Man-(1->3)-[alpha-D-Man-(1->2)-alpha-D-Man-(1->6)]-alpha-D-Man-(1->6)]-beta-D-Man-(1->4)-beta-D-GlcNAc-(1->4)-beta-D-GlcNAc)-L-asparaginyl-[protein] (N-glucan mannose isomer 9A1,2,3B1,2,3) + 4 H2O = N(4)-(alpha-D-Man-(1->3)-[alpha-D-Man-(1->3)-[alpha-D-Man-(1->6)]-alpha-D-Man-(1->6)]-beta-D-Man-(1->4)-beta-D-GlcNAc-(1->4)-beta-D-GlcNAc)-L-asparaginyl-[protein] (N-glucan mannose isomer 5A1,2) + 4 beta-D-mannose [RHEA:56008] PMID:20023195
  N(4)-(alpha-D-Man-(1->2)-alpha-D-Man-(1->2)-alpha-D-Man-(1->3)-[alpha-D-Man-(1->3)-[alpha-D-Man-(1->2)-alpha-D-Man-(1->6)]-alpha-D-Man-(1->6)]-beta-D-Man-(1->4)-beta-D-GlcNAc-(1->4)-beta-D-GlcNAc)-L-asparaginyl-[protein] (N-glucan mannose isomer 8A1,2,3B1,3) + 3 H2O = N(4)-(alpha-D-Man-(1->3)-[alpha-D-Man-(1->3)-[alpha-D-Man-(1->6)]-alpha-D-Man-(1->6)]-beta-D-Man-(1->4)-beta-D-GlcNAc-(1->4)-beta-D-GlcNAc)-L-asparaginyl-[protein] (N-glucan mannose isomer 5A1,2) + 3 beta-D-mannose [RHEA:56028] PMID:20023195
  N(4)-(alpha-D-Man-(1->2)-alpha-D-Man-(1->2)-alpha-D-Man-(1->3)-[alpha-D-Man-(1->2)-alpha-D-Man-(1->3)-[alpha-D-Man-(1->2)-alpha-D-Man-(1->6)]-alpha-D-Man-(1->6)]-beta-D-Man-(1->4)-beta-D-GlcNAc-(1->4)-beta-D-GlcNAc)-L-asparaginyl-[protein] (N-glucan mannose isomer 9A1,2,3B1,2,3) + H2O = N(4)-(alpha-D-Man-(1->2)-alpha-D-Man-(1->2)-alpha-D-Man-(1->3)-[alpha-D-Man-(1->3)-[alpha-D-Man-(1->2)-alpha-D-Man-(1->6)]-alpha-D-Man-(1->6)]-beta-D-Man-(1->4)-beta-D-GlcNAc-(1->4)-beta-D-GlcNAc)-L-asparaginyl-[protein] (N-glucan mannose isomer 8A1,2,3B1,3) + beta-D-mannose [RHEA:56004] PMID:20023195
  Cofactors: Ca(2+), Mn(2+), Mg(2+)
  Regulation: Inhibited by kifunensine and 1-deoxymannojirimycin, but not by swainsonine.
  Location: Golgi apparatus, cis-Golgi network membrane; Single-pass type II membrane protein
  Function: Class I alpha-mannosidase essential for early N-glycan processing. Removes preferentially alpha-1,2-linked mannose residues from Man(9)GlcNAc(2) to produce Man(8)GlcNAc(2). Involved in root development and cell wall biosynthesis.
  Evidence for the pathway: curator inference
Member: Alpha-mannosidase I MNS4, gene MNS4 (At5g43710), UniProt Q9FG93, EC 3.2.1.-
  Cofactors: Ca(2+)
  Location: Endoplasmic reticulum membrane; Single-pass type II membrane protein
  Function: Can convert Man(9)GlcNAc(2) and Man(8)GlcNAc(2) into N-glycans with a terminal alpha-1,6-linked Man residue in the C-branch. Functions in the formation of unique N-glycan structures that are specifically recognized by components of the endoplasmic reticulum-associated degradation (ERAD) machinery, which leads to the degradation of misfolded glycoproteins. Most likely generates N-glycan signal on misfolded glycoproteins that is subsequently recognized by OS9. Required for ERAD of the heavily glycosylated and misfolded BRI1 variants BRI1-5 and BRI1-9. Does not seem to play role in N-glycan processing of correctly folded proteins destined for secretion.
  Evidence for the pathway: curator inference
Member: Alpha-mannosidase I MNS5, gene MNS5 (At1g27520), UniProt Q9SXC9, EC 3.2.1.-
  Cofactors: Ca(2+)
  Location: Endoplasmic reticulum membrane; Single-pass type II membrane protein
  Function: Can convert Man(9)GlcNAc(2) and Man(8)GlcNAc(2) into N-glycans with a terminal alpha-1,6-linked Man residue in the C-branch. Functions in the formation of unique N-glycan structures that are specifically recognized by components of the endoplasmic reticulum-associated degradation (ERAD) machinery, which leads to the degradation of misfolded glycoproteins. Most likely generates N-glycan signal on misfolded glycoproteins that is subsequently recognized by OS9. Required for ERAD of the heavily glycosylated and misfolded BRI1 variants BRI1-5 and BRI1-9. Does not seem to play role in N-glycan processing of correctly folded proteins destined for secretion.
  Evidence for the pathway: curator inference
Member: Dolichyl-diphosphooligosaccharide--protein glycosyltransferase subunit 1A, gene OST1A (At1g76400), UniProt Q9SFX3
  Location: Endoplasmic reticulum membrane; Single-pass type I membrane protein
  Function: Subunit of the oligosaccharyl transferase (OST) complex that catalyzes the initial transfer of a defined glycan (Glc(3)Man(9)GlcNAc(2) in eukaryotes) from the lipid carrier dolichol-pyrophosphate to an asparagine residue within an Asn-Xaa-Ser/Thr consensus motif in nascent polypeptide chains, the first step in protein N-glycosylation. N-glycosylation occurs cotranslationally and the complex associates with the Sec61 complex at the channel-forming translocon complex that mediates protein translocation across the endoplasmic reticulum (ER). All subunits are required for a maximal enzyme activity.
Member: Dolichyl-diphosphooligosaccharide--protein glycosyltransferase subunit 1B, gene OST1B (At2g01720), UniProt Q9ZUA0
  Location: Endoplasmic reticulum membrane; Single-pass type I membrane protein
  Function: Subunit of the oligosaccharyl transferase (OST) complex that catalyzes the initial transfer of a defined glycan (Glc(3)Man(9)GlcNAc(2) in eukaryotes) from the lipid carrier dolichol-pyrophosphate to an asparagine residue within an Asn-Xaa-Ser/Thr consensus motif in nascent polypeptide chains, the first step in protein N-glycosylation. N-glycosylation occurs cotranslationally and the complex associates with the Sec61 complex at the channel-forming translocon complex that mediates protein translocation across the endoplasmic reticulum (ER). All subunits are required for a maximal enzyme activity.
Member: Dolichyl-diphosphooligosaccharide--protein glycosyltransferase 48 kDa subunit, gene OST48 (At5g66680), UniProt Q944K2
  Location: Endoplasmic reticulum membrane; Single-pass type I membrane protein
  Function: Subunit of the oligosaccharyl transferase (OST) complex that catalyzes the initial transfer of a defined glycan (Glc(3)Man(9)GlcNAc(2) in eukaryotes) from the lipid carrier dolichol-pyrophosphate to an asparagine residue within an Asn-Xaa-Ser/Thr consensus motif in nascent polypeptide chains, the first step in protein N-glycosylation (PubMed:15860005). N-glycosylation occurs cotranslationally and the complex associates with the Sec61 complex at the channel-forming translocon complex that mediates protein translocation across the endoplasmic reticulum (ER). All subunits are required for a maximal enzyme activity (By similarity).
Member: Polyprenal reductase 1, gene PPRD1 (At1g72590), UniProt Q9CAH5, EC 1.3.1.94
  a di-trans,poly-cis-polyprenal + NADPH + H(+) => a di-trans,poly-cis-dolichal + NADP(+) [RHEA:80727]
  Location: Cell membrane; Multi-pass membrane protein
  Evidence for the pathway: experimental (PMID:26628744)
Member: Polyprenal reductase 2, gene PPRD2 (At2g16530), UniProt Q9SI62, EC 1.3.1.94
  a di-trans,poly-cis-polyprenal + NADPH + H(+) => a di-trans,poly-cis-dolichal + NADP(+) [RHEA:80727]
  Location: Endoplasmic reticulum membrane; Multi-pass membrane protein
  Function: Plays a key role in early steps of protein N-linked glycosylation by being involved in the conversion of polyprenol into dolichol (PubMed:26628744). Acts as a polyprenal reductase that mediates the reduction of polyprenal into dolichal in a NADP-dependent mechanism (By similarity). Dolichols are required for the synthesis of dolichol-linked monosaccharides and the oligosaccharide precursor used for N-glycosylation (PubMed:26628744). Involved in the regulation of plant growth and reproductive processes (PubMed:26628744).
  Evidence for the pathway: experimental (PMID:26628744)
Member: Dolichyl-diphosphooligosaccharide--protein glycosyltransferase subunit 2, gene RPN2 (At4g21150), UniProt Q93Z16
  Location: Endoplasmic reticulum membrane; Multi-pass membrane protein
  Function: Subunit of the oligosaccharyl transferase (OST) complex that catalyzes the initial transfer of a defined glycan (Glc(3)Man(9)GlcNAc(2) in eukaryotes) from the lipid carrier dolichol-pyrophosphate to an asparagine residue within an Asn-Xaa-Ser/Thr consensus motif in nascent polypeptide chains, the first step in protein N-glycosylation. N-glycosylation occurs cotranslationally and the complex associates with the Sec61 complex at the channel-forming translocon complex that mediates protein translocation across the endoplasmic reticulum (ER). All subunits are required for a maximal enzyme activity.
Member: Probable UDP-N-acetylglucosamine--peptide N-acetylglucosaminyltransferase SEC, gene SEC (At3g04240), UniProt Q9M8Y0, EC 2.4.1.255
  L-seryl-[protein] + UDP-N-acetyl-alpha-D-glucosamine = 3-O-(N-acetyl-beta-D-glucosaminyl)-L-seryl-[protein] + UDP + H(+) [RHEA:48904] PMID:12136030
  L-threonyl-[protein] + UDP-N-acetyl-alpha-D-glucosamine = 3-O-(N-acetyl-beta-D-glucosaminyl)-L-threonyl-[protein] + UDP + H(+) [RHEA:48908] PMID:12136030
  Function: O-linked N-acetylglucosamine transferase (OGT) that mediates O-glycosylation of capsid protein (CP) of virus in case of infection by Plum pox virus (PubMed:16014901). OGTs catalyze the addition of nucleotide-activated sugars directly onto the polypeptide through O-glycosidic linkage with the hydroxyl of serine or threonine (PubMed:16014901). Probably acts by adding O-linked sugars to yet unknown proteins. Its OGT activity has been proved in vitro but not in vivo (PubMed:12136030). Required with SPY for gamete and seed development (PubMed:16014901). Mediates O-glycosylation of the DELLA protein RGA, a repressor of the gibberellin (GA) signaling pathway (PubMed:26773002). O-glycosylation by SEC inhibits RGA binding to four of its interactors PIF3, PIF4, JAZ1, and BZR1 that are key regulators in light, jasmonate, and brassinosteroid signaling pathways, respectively (PubMed:26773002). Activates ATX1 through O-GlcNAc modification to augment ATX1-mediated H3K4me3 histone epigenetic modification at FLC locus, thus preventing premature flowering (PubMed:30150325).
Member: Probable UDP-N-acetylglucosamine--peptide N-acetylglucosaminyltransferase SPINDLY, gene SPY (At3g11540), UniProt Q96301, EC 2.4.1.255, 2.4.1.221
  L-seryl-[protein] + UDP-N-acetyl-alpha-D-glucosamine => 3-O-(N-acetyl-beta-D-glucosaminyl)-L-seryl-[protein] + UDP + H(+) [RHEA:48904]
  L-threonyl-[protein] + UDP-N-acetyl-alpha-D-glucosamine => 3-O-(N-acetyl-beta-D-glucosaminyl)-L-threonyl-[protein] + UDP + H(+) [RHEA:48908]
  L-seryl-[protein] + GDP-beta-L-fucose => 3-O-(alpha-L-fucosyl)-L-seryl-[protein] + GDP + H(+) [RHEA:63644] PMID:28244988
  L-threonyl-[protein] + GDP-beta-L-fucose => 3-O-(alpha-L-fucosyl)-L-threonyl-[protein] + GDP + H(+) [RHEA:70491] PMID:28244988
  Location: Cytoplasm. Nucleus
  Function: Probable O-linked N-acetylglucosamine transferase (OGT) involved in various processes such as gibberellin (GA) signaling pathway and circadian clock. OGTs catalyze the addition of nucleotide-activated sugars directly onto the polypeptide through O-glycosidic linkage with the hydroxyl of serine or threonine. Probably acts by adding O-linked sugars to yet unknown proteins. Acts as a repressor of GA signaling pathway to inhibit hypocotyl elongation. Functions with GIGANTEA (GI) in pathways controlling flowering, circadian cotyledon movements and hypocotyl elongation. Acts as a light-regulated promoter of elongation via its interaction with GI. Acts as an activator of cytokinin signaling. Required with SEC for gamete and seed development (PubMed:12136030). Its OGT activity has been proved in vitro but not in vivo (PubMed:11457967, PubMed:12136030, PubMed:15155885, PubMed:15608330, PubMed:8799194, Ref.6). Possesses O-fucosyltransferase activity on specific serine and threonine residues (PubMed:28244988). Mediates O-fucosylation of the DELLA protein RGA, a repressor of the GA signaling pathway (PubMed:28244988). O-fucosylation enhances RGA activity by promoting RGA binding to key transcription factors in brassinosteroid and light-signaling pathways (PubMed:28244988). Regulates root hair patterning upstream of the transcription factor WER, independently of DELLA proteins and GA signaling (PubMed:32928908). Involved in abscisic acid (ABA) signaling partly through functional ABAR (PubMed:34712252). Mediates O-fucosylation of CPN20 that may depress ABA responses during seed germination and seedling development (PubMed:34712252). Involved in the modulation of the pace of the circadian clock by mediating O-fucosylation of APRR5, one of the core circadian clock components (PubMed:31899321). O-fucosylation promotes APRR5 proteolysis (PubMed:31899321).
  Evidence for the pathway: curator inference
Member: Dolichyl-diphosphooligosaccharide--protein glycosyltransferase subunit STT3A, gene STT3A (At5g19690), UniProt Q93ZY3, EC 2.4.99.18
  a di-trans,poly-cis-dolichyl diphosphooligosaccharide + L-asparaginyl-[protein] = N(4)-(oligosaccharide-(1->4)-N-acetyl-beta-D-glucosaminyl-(1->4)-N-acetyl-beta-D-glucosaminyl)-L-asparaginyl-[protein] + a di-trans,poly-cis-dolichyl diphosphate + H(+) [RHEA:22980]
  Cofactors: Mg(2+), Mn(2+)
  Location: Endoplasmic reticulum membrane; Multi-pass membrane protein
  Evidence for the pathway: by similarity
Member: Dolichyl-diphosphooligosaccharide--protein glycosyltransferase subunit STT3B, gene STT3B (At1g34130), UniProt Q9FX21, EC 2.4.99.18
  a di-trans,poly-cis-dolichyl diphosphooligosaccharide + L-asparaginyl-[protein] = N(4)-(oligosaccharide-(1->4)-N-acetyl-beta-D-glucosaminyl-(1->4)-N-acetyl-beta-D-glucosaminyl)-L-asparaginyl-[protein] + a di-trans,poly-cis-dolichyl diphosphate + H(+) [RHEA:22980]
  Cofactors: Mg(2+), Mn(2+)
  Location: Endoplasmic reticulum membrane; Multi-pass membrane protein
  Evidence for the pathway: by similarity
Member: UDP-glycosyltransferase TURAN, gene TUN (At1g16570), UniProt Q8L7M0, EC 2.4.1.-
  Location: Endoplasmic reticulum membrane; Single-pass membrane protein
  Function: Required for pollen tube (PT) growth and integrity by affecting the stability of the pollen-specific ANX1 and ANX2 proteins. Involved in protein N-glycosylation in the endoplasmic reticulum (ER), especially in the female gametophyte. Mediates PT reception in synergids through protein glycosylation.
Member: UDP-glucose:glycoprotein glucosyltransferase, gene UGGT (At1g71220), UniProt Q0WL80, EC 2.4.1.-
  Cofactors: Ca(2+), Mn(2+)
  Location: Endoplasmic reticulum lumen
  Function: Recognizes glycoproteins with minor folding defects. Reglucosylates single N-glycans near the misfolded part of the protein, thus providing quality control for protein folding in the endoplasmic reticulum. Reglucosylated proteins are recognized by calreticulin for recycling to the endoplasmic reticulum and refolding or degradation. Required for elongation factor Tu receptor (EFR), but not flagellin-sensing 2 (FLS2) signaling.
Member: Xyloglucan 6-xylosyltransferase 1, gene XXT1 (At3g62720), UniProt Q9LZJ3, EC 2.4.2.39
  Transfers an alpha-D-xylosyl residue from UDP-D-xylose to a glucose residue in xyloglucan, forming an alpha-(1->6)-D-xylosyl-D-glucose linkage. PMID:16982611
  Cofactors: Mn(2+)
  Location: Golgi apparatus membrane; Single-pass type II membrane protein
  Function: Xylosyltransferase specific to UDP-D-xylose that accepts both cellopentaose and cellohexaose as substrates, with a better use of cellohexaose, to produce xyloglucan. Adds preferentially the first xylosyl residue to the fourth glucosyl residue from the reducing end of both acceptors. Transfer one xylose mainly to the second glucose residue from the non-reducing end. The acceptor should have a minimum of four glucose residues.
  Evidence for the pathway: curator inference
Member: Beta-1,2-xylosyltransferase, gene XYLT (At5g55500), UniProt Q9LDH0, EC 2.4.2.38
  N(4)-{beta-D-GlcNAc-(1->2)-alpha-D-Man-(1->3)-[beta-D-GlcNAc-(1->2)-alpha-D-Man-(1->6)]-beta-D-Man-(1->4)-beta-D-GlcNAc-(1->4)-beta-D-GlcNAc}-L-asparaginyl-[protein] + UDP-alpha-D-xylose = N(4)-{beta-D-GlcNAc-(1->2)-alpha-D-Man-(1->3)-[beta-D-GlcNAc-(1->2)-alpha-D-Man-(1->6)]-[beta-D-Xyl-(1->2)]-beta-D-Man-(1->4)-beta-D-GlcNAc-(1->4)-beta-D-GlcNAc}-L-asparaginyl-[protein] + UDP + H(+) [RHEA:10612] PMID:10781814, PMID:22024534
  Location: Golgi apparatus membrane; Single-pass type II membrane protein
  Function: Glycosyltransferase involved in the xylosylation of N-glycans (PubMed:10781814, PubMed:12943552, PubMed:15013764, PubMed:15686448). Possesses beta-1,2-xylosyltransferase activity, transferring xylose from UDP-xylose to the core beta-linked mannose of N-glycans (PubMed:10781814, PubMed:12943552, PubMed:15013764, PubMed:15686448). Involved in the biosynthesis of glycoprotein bound N-glycans (PubMed:15686448, PubMed:22024534). Does not require metal ions for its activity (PubMed:15686448).
  Evidence for the pathway: curator inference

Pathway: protein glycosylation (protein modification) in Arabidopsis thaliana (Mouse-ear cress). (part 2 of 2)
